ModelSEED biochemistry: transport reactions without an EC number (part 27 of 32)

5116 reactions.

Cu(I) [inside] <=> Cu(I) [outside]
  copper (Cu+1) transport via diffusion (extracellular to periplasm), rxn39048; MetaCyc TRANS-RXN0-280; BiGG CUtex; also called Cu+ export; TRANS-RXN0-280.ce; copper (Cu+1) transport via diffusion; obsolete duplicate of rxn29147
Succinate [outside] + 3 H+ [outside] <=> Succinate [inside] + 3 H+ [inside]
  Succintate transport via proton symport (3 H) (periplasm), rxn39059; dG'0 0.0 +/- 0.8 kcal/mol (Group contribution); MetaCyc TRANS-RXN-300; BiGG SUCCt2_3, SUCCt2_3pp; also called Succintate transport via proton symport (3 H); obsolete duplicate of rxn10157
O2 [inside] + 6 H+ [inside] + 4 Cytochrome c2+ [inside] <=> 2 H2O [inside] + 6 H+ [outside] + 4 Cytochrome c3+ [inside]
  cytochrome c oxidase, mitochondrial, rxn39073; BiGG CYOOm; also called cytochrome c oxidase
Myristoyl-ACPs [outside] <=> Myristoyl-ACPs [inside]
  fatty-acyl-ACP mitochondrial transport, rxn39076; BiGG FA140ACPtm; also called fatty-acyl-ACP transport
NH3 [inside] <=> NH3 [outside]
  NH3 mitochondrial transport, rxn39085; dG'0 0.0 +/- 0.0 kcal/mol (Group contribution); MetaCyc RXN-9615, TRANS-RXN-173, TRANS-RXN0-206, TRANS-RXN0-544; BiGG MEP1, MEP2, MEP3, NH3t, NH4t, NH4tex; Rhea 28747, 28748, 28749, 28750; also called Ammonia transport via diffusion; Ammonium transporter MEP1; EX_nh4_e; NH3 transport; obsolete duplicate of rxn05466, rxn08986, rxn08987, rxn09736, rxn09835, rxn13364, rxn29187, rxn29241, rxn29242
Tetrazolium violet [inside] <=> Tetrazolium violet [outside]
  TrnRxn_cpd30642, rxn39105
Calcium DL-pantothenate [inside] <=> Calcium DL-pantothenate [outside]
  TrnRxn_cpd30684, rxn39106
iron (III) citrate [inside] <=> iron (III) citrate [outside]
  TrnRxn_cpd30636, rxn39107
Crystal Violet [inside] <=> Crystal Violet [outside]
  TrnRxn_cpd30665, rxn39108
NaNO3 [inside] <=> NaNO3 [outside]
  TrnRxn_cpd23642, rxn39109
Sulfamethazine [inside] <=> Sulfamethazine [outside]
  TrnRxn_cpd20785, rxn39110
Sodium molybdate [inside] <=> Sodium molybdate [outside]
  TrnRxn_cpd11145, rxn39111
5-ethylphenazine [inside] <=> 5-ethylphenazine [outside]
  TrnRxn_cpd23443, rxn39112
2,5-Diphenyl-3-(1-naphthyl)tetrazolium [inside] <=> 2,5-Diphenyl-3-(1-naphthyl)tetrazolium [outside]
  TrnRxn_cpd30641, rxn39113
(3,4-dichlorophenyl)methyl carbamimidothioate hydrochloride [inside] <=> (3,4-dichlorophenyl)methyl carbamimidothioate hydrochloride [outside]
  TrnRxn_cpd30678, rxn39114
copper (II) chloride [inside] <=> copper (II) chloride [outside]
  TrnRxn_cpd30657, rxn39115
D,L-Malic Acid [inside] <=> D,L-Malic Acid [outside]
  TrnRxn_cpd30634, rxn39116
glycerol 2-phosphate disodium salt [inside] <=> glycerol 2-phosphate disodium salt [outside]
  TrnRxn_cpd30667, rxn39117
L-Rhamnose monohydrate [inside] <=> L-Rhamnose monohydrate [outside]
  TrnRxn_cpd30727, rxn39118
Copper (II) sulfate pentahydrate [inside] <=> Copper (II) sulfate pentahydrate [outside]
  TrnRxn_cpd30662, rxn39119
iodonitrotetrazolium [inside] <=> iodonitrotetrazolium [outside]
  TrnRxn_cpd22643, rxn39120
propidium iodide [inside] <=> propidium iodide [outside]
  TrnRxn_cpd30707, rxn39121
mql7 [inside] <=> mql7 [outside]
  TrnRxn_cpd11451, rxn39122
Sodium molybdate dihydrate [inside] <=> Sodium molybdate dihydrate [outside]
  TrnRxn_cpd30666, rxn39123
ZnCl2 [inside] <=> ZnCl2 [outside]
  TrnRxn_cpd29628, rxn39124
PIPES sesquisodium salt [inside] <=> PIPES sesquisodium salt [outside]
  TrnRxn_cpd30709, rxn39125
Glycyl-D-aspartic Acid [inside] <=> Glycyl-D-aspartic Acid [outside]
  TrnRxn_cpd30705, rxn39126
Yeast extract [inside] <=> Yeast extract [outside]
  TrnRxn_cpd30703, rxn39127
sodium iodoacetate [inside] <=> sodium iodoacetate [outside]
  TrnRxn_cpd30661, rxn39128
Sodium nitrite [inside] <=> Sodium nitrite [outside]
  TrnRxn_cpd30687, rxn39129
3-[[(2S)-2,4-dihydroxy-3,3-dimethylbutanoyl]amino]propanoic acid [inside] <=> 3-[[(2S)-2,4-dihydroxy-3,3-dimethylbutanoyl]amino]propanoic acid [outside]
  TrnRxn_cpd30685, rxn39130
Manganese (II) sulfate monohydrate [inside] <=> Manganese (II) sulfate monohydrate [outside]
  TrnRxn_cpd30681, rxn39131
Nickel (II) chloride hexahydrate [inside] <=> Nickel (II) chloride hexahydrate [outside]
  TrnRxn_cpd30720, rxn39132
Boric acid [inside] <=> Boric acid [outside]
  TrnRxn_cpd09225, rxn39133; MetaCyc RXN-22353
2,3,4,5-tetrahydroxy-6-oxo-hexanamide [inside] <=> 2,3,4,5-tetrahydroxy-6-oxo-hexanamide [outside]
  TrnRxn_cpd26269, rxn39134
Cobalt (III) Ethylenediaminetetraacetic acid [inside] <=> Cobalt (III) Ethylenediaminetetraacetic acid [outside]
  TrnRxn_cpd30656, rxn39135
Adenine hydrochloride hydrate [inside] <=> Adenine hydrochloride hydrate [outside]
  TrnRxn_cpd30686, rxn39136
thallium(i) acetate [inside] <=> thallium(i) acetate [outside]
  TrnRxn_cpd30633, rxn39137
Hypochlorous acid [inside] <=> Hypochlorous acid [outside]
  TrnRxn_cpd20945, rxn39138
2-(N-morpholino)ethanesulfonic acid [inside] <=> 2-(N-morpholino)ethanesulfonic acid [outside]
  TrnRxn_cpd30638, rxn39139
ferrous sulfate heptahydrate [inside] <=> ferrous sulfate heptahydrate [outside]
  TrnRxn_cpd26493, rxn39140
Azide [inside] <=> Azide [outside]
  TrnRxn_cpd21174, rxn39141
D-Raffinose pentahydrate [inside] <=> D-Raffinose pentahydrate [outside]
  TrnRxn_cpd30716, rxn39142
D,L lactate [inside] <=> D,L lactate [outside]
  TrnRxn_cpd30644, rxn39143
furaltadone [inside] <=> furaltadone [outside]
  TrnRxn_cpd30643, rxn39144
Sodium DL-lactate [inside] <=> Sodium DL-lactate [outside]
  TrnRxn_cpd30722, rxn39145
Calcium chloride dihydrate [inside] <=> Calcium chloride dihydrate [outside]
  TrnRxn_cpd30726, rxn39146
Potassium alum dodecahydrate [inside] <=> Potassium alum dodecahydrate [outside]
  TrnRxn_cpd30692, rxn39147
Sodium fumarate dibasic [inside] <=> Sodium fumarate dibasic [outside]
  TrnRxn_cpd30725, rxn39148
Tryptone [inside] <=> Tryptone [outside]
  TrnRxn_cpd30651, rxn39149
Iron (II) chloride tetrahydrate [inside] <=> Iron (II) chloride tetrahydrate [outside]
  TrnRxn_cpd30647, rxn39150
syringaldehyde [inside] <=> syringaldehyde [outside]
  TrnRxn_cpd28926, rxn39151
Magnesium chloride hexahydrate [inside] <=> Magnesium chloride hexahydrate [outside]
  TrnRxn_cpd30640, rxn39152
Methyl methanesulfonate [inside] <=> Methyl methanesulfonate [outside]
  TrnRxn_cpd20439, rxn39153
L-Malic acid disodium salt monohydrate [inside] <=> L-Malic acid disodium salt monohydrate [outside]
  TrnRxn_cpd30683, rxn39154
4-hydroxyphenylpropionic acid [inside] <=> 4-hydroxyphenylpropionic acid [outside]
  TrnRxn_cpd30695, rxn39155
5-Methyl-2'-deoxycytidine [inside] <=> 5-Methyl-2'-deoxycytidine [outside]
  TrnRxn_cpd02261, rxn39156
colistin [inside] <=> colistin [outside]
  TrnRxn_cpd30704, rxn39157
3,5-Dinitrobenzoic acid [inside] <=> 3,5-Dinitrobenzoic acid [outside]
  TrnRxn_cpd30679, rxn39158
monobasic sodium phosphate [inside] <=> monobasic sodium phosphate [outside]
  TrnRxn_cpd26500, rxn39159
Sodium L-lactate [inside] <=> Sodium L-lactate [outside]
  TrnRxn_cpd30670, rxn39160
5-ethylphenazine [inside] <=> 5-ethylphenazine [outside]
  TrnRxn_cpd30730, rxn39161
phleomycin [inside] <=> phleomycin [outside]
  TrnRxn_cpd30697, rxn39162
Magnesium sulfate hepahydrate [inside] <=> Magnesium sulfate hepahydrate [outside]
  TrnRxn_cpd30713, rxn39163
Al+++ [inside] <=> Al+++ [outside]
  TrnRxn_cpd24344, rxn39164
Pyridoxine-HCl [inside] <=> Pyridoxine-HCl [outside]
  TrnRxn_cpd30645, rxn39165
Sodium Formate [inside] <=> Sodium Formate [outside]
  TrnRxn_cpd30639, rxn39166
mecillinam [inside] <=> mecillinam [outside]
  TrnRxn_cpd30724, rxn39167
Sodium octanoate [inside] <=> Sodium octanoate [outside]
  TrnRxn_cpd30664, rxn39168
D-Galacturonic acid monohydrate [inside] <=> D-Galacturonic acid monohydrate [outside]
  TrnRxn_cpd30663, rxn39169
DNA [inside] <=> DNA [outside]
  TrnRxn_cpd11461, rxn39170
Sodium selenite [inside] <=> Sodium selenite [outside]
  TrnRxn_cpd19649, rxn39171
Epigallocatechin 3-gallate [inside] <=> Epigallocatechin 3-gallate [outside]
  TrnRxn_cpd06623, rxn39172
Sodium chloride [inside] <=> Sodium chloride [outside]
  TrnRxn_cpd19148, rxn39173
cecropin b [inside] <=> cecropin b [outside]
  TrnRxn_cpd30706, rxn39174
n-Butanol [inside] <=> n-Butanol [outside]
  TrnRxn_cpd03662, rxn39175; dG'0 0.0 +/- 0.9 kcal/mol (Group contribution)
calcium chloride [inside] <=> calcium chloride [outside]
  TrnRxn_cpd26232, rxn39176
Ammonium Nitrate [inside] <=> Ammonium Nitrate [outside]
  TrnRxn_cpd30691, rxn39177
potassium chloride [inside] <=> potassium chloride [outside]
  TrnRxn_cpd27326, rxn39178
pentasodium tripolyphosphate [inside] <=> pentasodium tripolyphosphate [outside]
  TrnRxn_cpd30719, rxn39179
Nitrofurantoin [inside] <=> Nitrofurantoin [outside]
  TrnRxn_cpd19075, rxn39180
Copper (II) chloride dihydrate [inside] <=> Copper (II) chloride dihydrate [outside]
  TrnRxn_cpd30655, rxn39181
SDS [inside] <=> SDS [outside]
  TrnRxn_cpd08043, rxn39182; MetaCyc TRANS-RXN-92; also called SDS export
2,2'-(1,4-Piperazinediyl)diethanesulfonic acid [inside] <=> 2,2'-(1,4-Piperazinediyl)diethanesulfonic acid [outside]
  TrnRxn_cpd30688, rxn39183
Sodium succinate dibasic hexahydrate [inside] <=> Sodium succinate dibasic hexahydrate [outside]
  TrnRxn_cpd30652, rxn39184
Calcium Nitrate [inside] <=> Calcium Nitrate [outside]
  TrnRxn_cpd30648, rxn39185
L-Cysteine hydrochloride monohydrate [inside] <=> L-Cysteine hydrochloride monohydrate [outside]
  TrnRxn_cpd30675, rxn39186
sodium bromide [inside] <=> sodium bromide [outside]
  TrnRxn_cpd30673, rxn39187
Phenol [inside] <=> Phenol [outside]
  TrnRxn_cpd00127, rxn39188
phosphorothiolate [inside] <=> phosphorothiolate [outside]
  TrnRxn_cpd24444, rxn39189
D-Trehalose dihydrate [inside] <=> D-Trehalose dihydrate [outside]
  TrnRxn_cpd30672, rxn39190
sodium thiophosphate [inside] <=> sodium thiophosphate [outside]
  TrnRxn_cpd30723, rxn39191
Trisodium citrate dihydrate [inside] <=> Trisodium citrate dihydrate [outside]
  TrnRxn_cpd30796, rxn39192
Benzethonium chloride [inside] <=> Benzethonium chloride [outside]
  TrnRxn_cpd19119, rxn39193
3-[[1,3-dihydroxy-2-(hydroxymethyl)propan-2-yl]amino]propane-1-sulfonic acid [inside] <=> 3-[[1,3-dihydroxy-2-(hydroxymethyl)propan-2-yl]amino]propane-1-sulfonic acid [outside]
  TrnRxn_cpd30693, rxn39194
Furfural [inside] <=> Furfural [outside]
  TrnRxn_cpd09978, rxn39195
ethyl sulfate [inside] <=> ethyl sulfate [outside]
  TrnRxn_cpd23945, rxn39196
Benzethonium [inside] <=> Benzethonium [outside]
  TrnRxn_cpd30715, rxn39197
18-Crown-6 [inside] <=> 18-Crown-6 [outside]
  TrnRxn_cpd30637, rxn39198
Thiamine-HCl [inside] <=> Thiamine-HCl [outside]
  TrnRxn_cpd30680, rxn39199
sodium sulfite [inside] <=> sodium sulfite [outside]
  TrnRxn_cpd30714, rxn39200
Glycylaspartic acid [inside] <=> Glycylaspartic acid [outside]
  TrnRxn_cpd30701, rxn39201
Cholesterol [inside] <=> Cholesterol [outside]
  TrnRxn_cpd00160, rxn39202; Rhea 39747, 39748, 39749, 39750
L-Glutamic acid monopotassium salt monohydrate [inside] <=> L-Glutamic acid monopotassium salt monohydrate [outside]
  TrnRxn_cpd30694, rxn39203
Sodium hypochloride [inside] <=> Sodium hypochloride [outside]
  TrnRxn_cpd30696, rxn39204
sodium pyruvate [inside] <=> sodium pyruvate [outside]
  TrnRxn_cpd26499, rxn39205
sodium arsenate [inside] <=> sodium arsenate [outside]
  TrnRxn_cpd30676, rxn39206
Casamino acids [inside] <=> Casamino acids [outside]
  TrnRxn_cpd30698, rxn39207
2,4,5-trioxoimidazolidine [inside] <=> 2,4,5-trioxoimidazolidine [outside]
  TrnRxn_cpd24435, rxn39208
Manganese (II) chloride tetrahydrate [inside] <=> Manganese (II) chloride tetrahydrate [outside]
  TrnRxn_cpd30653, rxn39209
Thioridazine [inside] <=> Thioridazine [outside]
  TrnRxn_cpd30671, rxn39210
Sodium propionate [inside] <=> Sodium propionate [outside]
  TrnRxn_cpd30710, rxn39211
4-oxopentanoic acid [inside] <=> 4-oxopentanoic acid [outside]
  TrnRxn_cpd30659, rxn39212
Cobalt chloride hexahydrate [inside] <=> Cobalt chloride hexahydrate [outside]
  TrnRxn_cpd30717, rxn39213
Carbonyl cyanide 4-(trifluoromethoxy)phenylhydrazone [inside] <=> Carbonyl cyanide 4-(trifluoromethoxy)phenylhydrazone [outside]
  TrnRxn_cpd30718, rxn39214
L-glutathione [inside] <=> L-glutathione [outside]
  TrnRxn_cpd30635, rxn39215
FeCl2 [inside] <=> FeCl2 [outside]
  TrnRxn_cpd26290, rxn39216
D-Glucose 6-phosphate sodium salt [inside] <=> D-Glucose 6-phosphate sodium salt [outside]
  TrnRxn_cpd30711, rxn39217
sodium cholate [inside] <=> sodium cholate [outside]
  TrnRxn_cpd30690, rxn39218
L-tyrosine disodium salt [inside] <=> L-tyrosine disodium salt [outside]
  TrnRxn_cpd30712, rxn39219
D-xylo-Hex-5-ulosonic acid potassium salt [inside] <=> D-xylo-Hex-5-ulosonic acid potassium salt [outside]
  TrnRxn_cpd30689, rxn39220
sodium butyrate [inside] <=> sodium butyrate [outside]
  TrnRxn_cpd30649, rxn39221
D-Gluconic acid sodium salt [inside] <=> D-Gluconic acid sodium salt [outside]
  TrnRxn_cpd30646, rxn39222
Potassium oxalate monohydrate [inside] <=> Potassium oxalate monohydrate [outside]
  TrnRxn_cpd30668, rxn39223
Putrescine Dihydrochloride [inside] <=> Putrescine Dihydrochloride [outside]
  TrnRxn_cpd30650, rxn39224
FeCl3 [inside] <=> FeCl3 [outside]
  TrnRxn_cpd26289, rxn39225
5-fluoroorotic acid [inside] <=> 5-fluoroorotic acid [outside]
  TrnRxn_cpd30658, rxn39226
zinc sulfate heptahydrate [inside] <=> zinc sulfate heptahydrate [outside]
  TrnRxn_cpd26495, rxn39227
Sodium selenite pentahydrate [inside] <=> Sodium selenite pentahydrate [outside]
  TrnRxn_cpd30669, rxn39228
sodium thiosulfate [inside] <=> sodium thiosulfate [outside]
  TrnRxn_cpd30708, rxn39229
2-iodoacetate [inside] <=> 2-iodoacetate [outside]
  TrnRxn_cpd27293, rxn39230
CoCl2 [inside] <=> CoCl2 [outside]
  TrnRxn_cpd26291, rxn39231
a-Ketoglutaric acid disodium salt hydrate [inside] <=> a-Ketoglutaric acid disodium salt hydrate [outside]
  TrnRxn_cpd30700, rxn39232
2-(4-Iodophenyl)-3-(4-nitrophenyl)-5-phenyl-2H-tetrazolium [inside] <=> 2-(4-Iodophenyl)-3-(4-nitrophenyl)-5-phenyl-2H-tetrazolium [outside]
  TrnRxn_cpd30721, rxn39233
Ammonium chloride [inside] <=> Ammonium chloride [outside]
  TrnRxn_cpd19118, rxn39234
Carnitine Hydrochloride [inside] <=> Carnitine Hydrochloride [outside]
  TrnRxn_cpd30660, rxn39235
Sodium azide [inside] <=> Sodium azide [outside]
  TrnRxn_cpd30674, rxn39236
Propidium [inside] <=> Propidium [outside]
  TrnRxn_cpd30682, rxn39237
D-Maltose monohydrate [inside] <=> D-Maltose monohydrate [outside]
  TrnRxn_cpd30654, rxn39238
Sodium D-lactate [inside] <=> Sodium D-lactate [outside]
  TrnRxn_cpd30702, rxn39239
D-Glucosamine Hydrochloride [inside] <=> D-Glucosamine Hydrochloride [outside]
  TrnRxn_cpd30677, rxn39240
5-Methyltetrahydrofolate [inside] <=> 5-Methyltetrahydrofolate [outside]
  5-Methyltetrahydrofolate Transport, rxn39241; also called 5-Methyltetrahydrofolate transport via diffusion; obsolete duplicate of rxn09789, rxn33529, rxn33530
5-10-Methylenetetrahydrofolate [inside] <=> 5-10-Methylenetetrahydrofolate [outside]
  5,10-Methylenetetrahydrofolate Transport, rxn39242; BiGG MLTHFtm, U115; also called 5,10-Methylenetetrahydrofolate transport, diffusion; Transport of 5,10-methylenetetrahydrofolate; obsolete duplicate of rxn09737
5-10-Methenyltetrahydrofolate [inside] <=> 5-10-Methenyltetrahydrofolate [outside]
  5,10-Methylenyltetrahydrofolate Transport, rxn39243; also called 5,10-Methenyltetrahydrofolate uptake carrier; obsolete duplicate of rxn34467
Hydrouracil [inside] <=> Hydrouracil [outside]
  Hydrouracil Transport, rxn39244
S-Adenosyl-4-methylthio-2-oxobutanoate [inside] <=> S-Adenosyl-4-methylthio-2-oxobutanoate [outside]
  S-Adenosyl-4-methylthio-2-oxobutanoate Transport, rxn39249
Solanesyl diphosphate [inside] <=> Solanesyl diphosphate [outside]
  Solanesyl-diphosphate Transport, rxn39253
ubiquinol(9) [inside] <=> ubiquinol(9) [outside]
  Ubiquinone-9 Transport, rxn39254
Plastoquinol-9 [inside] <=> Plastoquinol-9 [outside]
  Plastoquinone Transport, rxn39255
4 H+ [inside] + Plastoquinone A [inside] + 2 e- [inside] <=> 2 H+ [outside] + Plastoquinol-9 [inside]
  unnamed reaction, rxn40737; MetaCyc RXN-15451; not balanced as written (MI:R:-2|CI:-2)
General-Protein-Substrates [inside] <=> General-Protein-Substrates [outside]
  protein translocation, rxn40744; MetaCyc TRANS-RXN0-181
2 L-Phenylalanine [outside] + 2 H+ [outside] <=> 2 L-Phenylalanine [inside] + 2 H+ [inside]
  Cotransport of L-phenylalanine and H+, rxn40745; MetaCyc RXN-14646
Saligenin [inside] <=> Saligenin [outside]
  unnamed reaction, rxn40826; MetaCyc TRANS-RXN0-528
Diglucosyl-diacylglycerol [inside] <=> Diglucosyl-diacylglycerol [outside]
  unnamed reaction, rxn40856; MetaCyc TRANS-RXN-315
Chenodiol [inside] <=> Chenodiol [outside]
  chenodeoxycholate export, rxn40935; MetaCyc TRANS-RXN0-592
Azomycin [inside] <=> Azomycin [outside]
  unnamed reaction, rxn41245; MetaCyc TRANS-RXN-273
H+ [inside] + D-Glucose [outside] + PTSH-PHOSPHORYLATED [inside] <=> Aldohexose 6-phosphate [inside] + Protein-Histidines [inside]
  unnamed reaction, rxn41355; MetaCyc RXN-15143
2 H+ [outside] + K+ [inside] <=> 2 H+ [inside] + K+ [outside]
  electrogenic potassium:proton antiport, rxn41398; MetaCyc TRANS-RXN-336
H+ [inside] + CELB [outside] + PTSH-PHOSPHORYLATED [inside] <=> Protein-Histidines [inside] + CPD-15978 [inside]
  unnamed reaction, rxn41436; MetaCyc RXN-15086
methyl-O-4-beta-D-GlcA-(1->4)-alpha-D-GalA-(1->4)-beta-D-GlcA-(1->4)-beta-D-Glc-DolP [inside] <=> methyl-O-4-beta-D-GlcA-(1->4)-alpha-D-GalA-(1->4)-beta-D-GlcA-(1->4)-beta-D-Glc-DolP [outside]
  unnamed reaction, rxn41455; MetaCyc TRANS-RXN-274
H+ [outside] + BET [inside] <=> H+ [inside] + BET [outside]
  glycine betaine:proton antiport, rxn41466; MetaCyc TRANS-RXN0-532
CCCP [inside] <=> CCCP [outside]
  carbonylcyanide m-chlorophenylhydrazone export, rxn41494; MetaCyc TRANS-RXN-364
L-Alanine [inside] + H+ [outside] <=> L-Alanine [outside] + H+ [inside]
  alanine:proton antiport, rxn41551; dG'0 0.0 +/- 0.8 kcal/mol (Group contribution); MetaCyc TRANS-RXN0-469
H+ [inside] + alpha,beta-trehalose [outside] + PTSH-PHOSPHORYLATED [inside] <=> Protein-Histidines [inside] + alpha,beta-D-trehalose 6-phosphate [inside]
  unnamed reaction, rxn41623; MetaCyc RXN-15180
H+ [outside] + D-Alanine [inside] <=> H+ [inside] + D-Alanine [outside]
  D-alanine:proton antiport, rxn41654; dG'0 0.0 +/- 0.8 kcal/mol (Group contribution); MetaCyc TRANS-RXN-313
Chitodextrins [outside] <=> Chitodextrins [inside]
  unnamed reaction, rxn41804; MetaCyc TRANS-RXN-323
H+ [inside] + Chitobiose [outside] + PTSH-PHOSPHORYLATED [inside] <=> chitobiose-6-phosphate [inside] + Protein-Histidines [inside]
  transport of chitobiose, rxn41867; MetaCyc TRANS-RXN-155B
2 Glycine [outside] + 2 H+ [outside] <=> 2 Glycine [inside] + 2 H+ [inside]
  Cotransport of L-glycine and H+, rxn42058; MetaCyc RXN-14651
H+ [inside] + D-Fructose [outside] + PTSH-PHOSPHORYLATED [inside] <=> Protein-Histidines [inside] + keto-D-fructose 1-phosphate [inside]
  unnamed reaction, rxn42069; MetaCyc RXN-15150
H2O [inside] + ATP [inside] + (glutathion-S-yl)-bimane [inside] => ADP [inside] + Phosphate [inside] + H+ [inside] + (glutathion-S-yl)-bimane [outside]
  export of (glutathion-S-yl)-bimane, rxn42070; dG'0 -6.3 +/- 0.1 kcal/mol (eQuilibrator); MetaCyc TRANS-RXN-372
H2O [inside] + ATP [inside] + L-Methionine (S)-S-oxide [outside] => ADP [inside] + Phosphate [inside] + H+ [inside] + L-Methionine (S)-S-oxide [inside]
  unnamed reaction, rxn42109; dG'0 -6.3 +/- 0.1 kcal/mol (eQuilibrator); MetaCyc RXN0-7186
H2O [inside] + Thiamin triphosphate [inside] => Phosphate [inside] + TPP [inside] + H+ [outside]
  unnamed reaction, rxn42210; dG'0 -8.7 +/- 0.4 kcal/mol (eQuilibrator); MetaCyc RXN0-7041
CPD-19337 [inside] <=> CPD-19337 [outside]
  unnamed reaction, rxn42269; MetaCyc TRANS-RXN-318
CPD0-1551 [outside] <=> CPD0-1551 [inside]
  unnamed reaction, rxn42284; dG'0 0.0 +/- 1.0 kcal/mol (Group contribution); MetaCyc TRANS-RXN0-536
D-xylonate [inside] <=> D-xylonate [outside]
  unnamed reaction, rxn42336; MetaCyc TRANS-RXN-361
H+ [outside] + Nalidixic acid [inside] <=> H+ [inside] + Nalidixic acid [outside]
  nalidixate:proton antiport, rxn42362; MetaCyc TRANS-RXN-350, TRANS-RXN-363
CPD-166 [inside] <=> CPD-166 [outside]
  unnamed reaction, rxn42519; MetaCyc RXN-16593
H+ [inside] + PTSH-PHOSPHORYLATED [inside] + beta-L-sorbopyranose [outside] <=> Protein-Histidines [inside] + beta-L-sorbopyranose 1-phosphate [inside]
  unnamed reaction, rxn42551; MetaCyc RXN-15178
Na+ [outside] + Methyl beta-D-galactoside [outside] <=> Na+ [inside] + Methyl beta-D-galactoside [inside]
  beta-methylgalactoside:Na+ symport, rxn42571; MetaCyc TRANS-RXN0-520
H2O [inside] + ATP [inside] + CPD-19311 [inside] => ADP [inside] + Phosphate [inside] + H+ [inside] + CPD-19311 [outside]
  unnamed reaction, rxn42597; dG'0 -6.3 +/- 0.1 kcal/mol (eQuilibrator); MetaCyc TRANS-RXN-314
H+ [outside] + Fosfomycin [inside] <=> H+ [inside] + Fosfomycin [outside]
  fosfomycin:proton antiport, rxn42613; MetaCyc TRANS-RXN-342
D-Glucose [outside] + H+ [inside] + PTSH-PHOSPHORYLATED [inside] <=> D-glucose-6-phosphate [inside] + Protein-Histidines [inside]
  transport of beta-D-glucose by PTS, rxn42648; MetaCyc TRANS-RXN-157
Quinol [inside] <=> Quinol [outside]
  unnamed reaction, rxn42691; MetaCyc TRANS-RXN0-529
H2O [inside] + ATP [inside] + D-cystine [outside] => ADP [inside] + Phosphate [inside] + H+ [inside] + D-cystine [inside]
  unnamed reaction, rxn42774; dG'0 -6.3 +/- 0.1 kcal/mol (eQuilibrator); MetaCyc TRANS-RXN-290; Rhea 62580, 62581, 62582, 62583
Cystine [inside] <=> Cystine [outside]
  unnamed reaction, rxn42783; MetaCyc TRANS-RXN-267, TRANS-RXN0-507; also called transport of cystine
H+ [outside] + 1-Methyl-D-galactopyranoside [outside] <=> H+ [inside] + 1-Methyl-D-galactopyranoside [inside]
  alpha-methylgalactoside:proton symport, rxn42811; MetaCyc TRANS-RXN0-519
H2O [inside] + ATP [inside] + D-Ribopyranose [outside] => ADP [inside] + Phosphate [inside] + H+ [inside] + D-Ribopyranose [inside]
  unnamed reaction, rxn42874; dG'0 -6.3 +/- 0.1 kcal/mol (eQuilibrator); MetaCyc ABC-28-RXN
H+ [inside] + PTSH-PHOSPHORYLATED [inside] + CPD-15990 [outside] <=> Protein-Histidines [inside] + CPD-15991 [inside]
  unnamed reaction, rxn42962; MetaCyc RXN-15095
H+ [outside] + Arsenite [inside] <=> H+ [inside] + Arsenite [outside]
  arsenite:proton antiport, rxn42976; MetaCyc RXN-22385, TRANS-RXN0-264
2 L-Serine [outside] + 2 H+ [outside] <=> 2 L-Serine [inside] + 2 H+ [inside]
  Cotransport of L-serine and H+, rxn42988; MetaCyc RXN-14650
Phosphate [inside] + L-GAP [outside] <=> Phosphate [outside] + L-GAP [inside]
  glyceraldehyde-3-phosphate:phosphate antiport, rxn43007; MetaCyc TRANS-RXN0-534
H+ [inside] + alpha-D-fructofuranose [outside] + PTSH-PHOSPHORYLATED [inside] <=> Protein-Histidines [inside] + alpha-D-fructofuranose 1-phosphate [inside]
  unnamed reaction, rxn43066; MetaCyc RXN-15152
ATP [inside] + CoA [inside] + H+ [outside] + CPD66-39 [outside] <=> PPi [inside] + AMP [inside] + H+ [inside] + Saturated-Fatty-Acyl-CoA [inside]
  unnamed reaction, rxn43208; MetaCyc TRANS-RXN0-623
H2O [inside] + ATP [inside] + N-acetyl-DL-methionine [outside] => ADP [inside] + Phosphate [inside] + H+ [inside] + N-acetyl-DL-methionine [inside]
  unnamed reaction, rxn43229; dG'0 -6.3 +/- 0.1 kcal/mol (eQuilibrator); MetaCyc TRANS-RXN0-510
Deoxycholate [inside] <=> Deoxycholate [outside]
  deoxycholate export, rxn43262; MetaCyc TRANS-RXN-352, TRANS-RXN-365
H+ [inside] + D-Mannose [outside] + PTSH-PHOSPHORYLATED [inside] <=> Protein-Histidines [inside] + aldehydo-D-mannose 6-phosphate [inside]
  unnamed reaction, rxn43330; MetaCyc RXN-15162
H+ [inside] + N-Acetyl-D-glucosamine [outside] + PTSH-PHOSPHORYLATED [inside] <=> N-Acetyl-D-glucosamine 6-phosphate [inside] + Protein-Histidines [inside]
  unnamed reaction, rxn43331; MetaCyc TRANS-RXN-167
H+ [outside] + Choline [inside] <=> H+ [inside] + Choline [outside]
  choline:proton antiport, rxn43355; MetaCyc TRANS-RXN0-533
H+ [outside] + Cystine [outside] <=> H+ [inside] + Cystine [inside]
  L-cystine:proton symport, rxn43401; MetaCyc TRANS-RXN-285
Lactate [inside] <=> Lactate [outside]
  unnamed reaction, rxn43437; dG'0 0.0 +/- 0.7 kcal/mol (Group contribution); MetaCyc TRANS-RXN-490, TRANS-RXN0-568; also called diffusion of lactic acid
H2O [inside] + ATP [inside] + CPD-19309 [inside] => ADP [inside] + Phosphate [inside] + H+ [inside] + CPD-19309 [outside]
  unnamed reaction, rxn43450; dG'0 -6.3 +/- 0.1 kcal/mol (eQuilibrator); MetaCyc RXN-18029
H2O [inside] + ATP [inside] + Methyl beta-D-galactoside [outside] => ADP [inside] + Phosphate [inside] + H+ [inside] + Methyl beta-D-galactoside [inside]
  unnamed reaction, rxn43451; dG'0 -6.3 +/- 0.1 kcal/mol (eQuilibrator); MetaCyc TRANS-RXN0-541
H+ [inside] + D-Fructose [outside] + PTSH-PHOSPHORYLATED [inside] <=> D-fructose-1-phosphate [inside] + Protein-Histidines [inside]
  unnamed reaction, rxn43567; MetaCyc RXN-15084, RXN-15151, TRANS-RXN-508
Zn2+ [outside] + H+ [outside] <=> Zn2+ [inside] + H+ [inside]
  Zn2+:proton symport, rxn43657; MetaCyc TRANS-RXN-346
H+ [inside] + PTSH-PHOSPHORYLATED [inside] + beta-L-sorbofuranose [outside] <=> Protein-Histidines [inside] + beta-L-sorbofuranose 1-phosphate [inside]
  unnamed reaction, rxn43691; MetaCyc RXN-15175
H+ [inside] + beta-Lactose [outside] + PTSH-PHOSPHORYLATED [inside] <=> Protein-Histidines [inside] + beta-lactose 6'-phosphate [inside]
  unnamed reaction, rxn43714; MetaCyc RXN-15159
Cytochromes-CL-Red [outside] <=> Cytochromes-CL-Red [inside]
  unnamed reaction, rxn43841; MetaCyc TRANS-RXN-172
2 L-Glutamate [outside] + 2 H+ [outside] <=> 2 L-Glutamate [inside] + 2 H+ [inside]
  Cotransport of L-glutamate and H+, rxn43863; MetaCyc RXN-14654
beta-D-GlcA-(1->4)-beta-D-GlcA-(1->3)-alpha-D-GalNAc-(1->6)-alpha-D-GalNAc-diphospho-ditrans,octacis-undecaprenol [inside] <=> beta-D-GlcA-(1->4)-beta-D-GlcA-(1->3)-alpha-D-GalNAc-(1->6)-alpha-D-GalNAc-diphospho-ditrans,octacis-undecaprenol [outside]
  unnamed reaction, rxn43994; MetaCyc TRANS-RXN-322
H2O [inside] + ATP [inside] + Homocystine [outside] => ADP [inside] + Phosphate [inside] + H+ [inside] + Homocystine [inside]
  unnamed reaction, rxn44010; dG'0 -6.3 +/- 0.1 kcal/mol (eQuilibrator); MetaCyc TRANS-RXN0-617
Na+ [outside] + Tetraphenylphosphonium [inside] <=> Na+ [inside] + Tetraphenylphosphonium [outside]
  tetraphenylphosphonium:Na+ antiport, rxn44031; MetaCyc TRANS-RXN-348
H+ [outside] + L-Valine [inside] <=> H+ [inside] + L-Valine [outside]
  L-valine:proton antiport, rxn44043; dG'0 0.0 +/- 1.2 kcal/mol (Group contribution); MetaCyc TRANS-RXN-282
H+ [inside] + GLUM [outside] + PTSH-PHOSPHORYLATED [inside] <=> D-Glucosamine phosphate [inside] + Protein-Histidines [inside]
  unnamed reaction, rxn44080; MetaCyc TRANS-RXN-167A
Poly-beta-D-Mannuronate [inside] <=> Poly-beta-D-Mannuronate [outside]
  unnamed reaction, rxn44085; MetaCyc TRANS-RXN-269
H+ [outside] + calcium hydrogenphosphate [outside] <=> H+ [inside] + calcium hydrogenphosphate [inside]
  calcium hydrogenphosphate:proton symport, rxn44139; MetaCyc TRANS-RXN-278
H2O [inside] + ATP [inside] + S-Substituted-Glutathione [inside] => ADP [inside] + Phosphate [inside] + H+ [inside] + S-Substituted-Glutathione [outside]
  unnamed reaction, rxn44159; dG'0 -6.3 +/- 0.1 kcal/mol (eQuilibrator); MetaCyc TRANS-RXN-358
ATP [inside] + CoA [inside] + H+ [outside] + Palmitoleic acid [outside] <=> PPi [inside] + AMP [inside] + H+ [inside] + 16:1-delta9-CoA [inside]
  unnamed reaction, rxn44174; dG'0 -3.2 +/- 1.6 kcal/mol (dGPredictor); MetaCyc RXN0-7248; Rhea 51844, 51845, 51846, 51847
Sulfadiazine [inside] <=> Sulfadiazine [outside]
  sulfadiazine export, rxn44197; MetaCyc TRANS-RXN-351
H+ [inside] + alpha-Maltose [outside] + PTSH-PHOSPHORYLATED [inside] <=> maltose-6-phosphate [inside] + Protein-Histidines [inside]
  unnamed reaction, rxn44248; MetaCyc RXN-15166
H+ [inside] + PTSH-PHOSPHORYLATED [inside] + alpha-L-sorbofuranose [outside] <=> Protein-Histidines [inside] + alpha-L-sorbofuranose 1-phosphate [inside]
  unnamed reaction, rxn44266; MetaCyc RXN-15174
3 H+ [inside] + Nitrate [inside] + Ubiquinols [inside] <=> H2O [inside] + 2 H+ [outside] + Nitrite [inside] + Ubiquinones [inside]
  unnamed reaction, rxn44268; MetaCyc RXN0-7124
H+ [outside] + Pseudouridine [outside] <=> H+ [inside] + Pseudouridine [inside]
  pseudouridine:proton symport, rxn44358; MetaCyc TRANS-RXN0-538
Na+ [outside] + TeO2 [outside] <=> Na+ [inside] + TeO2 [inside]
  tellurite:Na+ symport, rxn44390; MetaCyc TRANS-RXN0-576; Rhea 68940, 68941, 68942, 68943
H+ [outside] + magnesium hydrogen orthophosphate [outside] <=> H+ [inside] + magnesium hydrogen orthophosphate [inside]
  magnesium hydrogenphosphate:proton symport, rxn44406; MetaCyc TRANS-RXN-277
3-Phosphatidyl-1'-(3'-O-L-lysyl)glycerol [inside] <=> 3-Phosphatidyl-1'-(3'-O-L-lysyl)glycerol [outside]
  unnamed reaction, rxn44482; MetaCyc TRANS-RXN-317
H+ [outside] + CCCP [inside] <=> H+ [inside] + CCCP [outside]
  carbonylcyanide m-chlorophenylhydrazone:proton antiport, rxn44538; MetaCyc TRANS-RXN-339, TRANS-RXN-364
H+ [outside] + L-Selenocysteine [outside] <=> H+ [inside] + L-Selenocysteine [inside]
  sulfocysteine:proton symport, rxn44543; MetaCyc TRANS-RXN-330
D-cystine [inside] <=> D-cystine [outside]
  unnamed reaction, rxn44550; MetaCyc TRANS-RXN0-514
H+ [outside] + D-cystine [outside] <=> H+ [inside] + D-cystine [inside]
  D-cystine:proton symport, rxn44648; MetaCyc TRANS-RXN0-616
H2O [inside] + ATP [inside] + Aminoalkylphosphonates [outside] => ADP [inside] + Phosphate [inside] + H+ [inside] + Aminoalkylphosphonates [inside]
  unnamed reaction, rxn44715; dG'0 -6.3 +/- 0.1 kcal/mol (eQuilibrator); MetaCyc TRANS-RXN-238
L-GAP [outside] <=> L-GAP [inside]
  unnamed reaction, rxn44720; dG'0 0.0 +/- 0.9 kcal/mol (Group contribution); MetaCyc TRANS-RXN0-535
H+ [inside] + PTSH-PHOSPHORYLATED [inside] + L-sorbose [outside] <=> L-Sorbose 1P [inside] + Protein-Histidines [inside]
  unnamed reaction, rxn44723; MetaCyc RXN-15094
H+ [outside] + L-Homoserine lactone [inside] <=> H+ [inside] + L-Homoserine lactone [outside]
  L-homoserine lactone:proton antiport, rxn44739; MetaCyc TRANS-RXN-242A
H+ [outside] + ethidium [inside] <=> H+ [inside] + ethidium [outside]
  ethidium:proton antiport, rxn44759; MetaCyc TRANS-RXN-338
O2 [inside] + 5 H+ [inside] + 2 Ubiquinols [inside] <=> 2 H2O [inside] + 5 H+ [outside] + 2 Ubiquinones [inside]
  unnamed reaction, rxn44766; MetaCyc RXN0-5268
2 H+ [outside] + 2 L-Histidine [outside] <=> 2 H+ [inside] + 2 L-Histidine [inside]
  Cotransport of L-histidine and H+, rxn44825; MetaCyc RXN-14653
H+ [outside] + 1-hexadecylpyridinium [inside] <=> H+ [inside] + 1-hexadecylpyridinium [outside]
  cetylpyridinium:H+ antiport, rxn44905; MetaCyc TRANS-RXN-368
CPD0-1192 [inside] <=> CPD0-1192 [outside]
  unnamed reaction, rxn44928; MetaCyc TRANS-RXN0-549
H+ [inside] + Maltose [outside] + PTSH-PHOSPHORYLATED [inside] <=> Protein-Histidines [inside] + beta-maltose 6'-phosphate [inside]
  unnamed reaction, rxn44979; MetaCyc RXN-15167
H2O [inside] + ATP [inside] + Cefoperazone [inside] => ADP [inside] + Phosphate [inside] + H+ [inside] + Cefoperazone [outside]
  unnamed reaction, rxn45025; dG'0 -6.3 +/- 0.1 kcal/mol (eQuilibrator); MetaCyc TRANS-RXN-366
3 H+ [inside] + Nitrate [inside] + Menaquinols [inside] <=> H2O [inside] + 2 H+ [outside] + Nitrite [inside] + Menaquinones [inside]
  unnamed reaction, rxn45148; MetaCyc RXN0-3501
H+ [outside] + N-Acetyl-beta-neuraminate [outside] <=> H+ [inside] + N-Acetyl-beta-neuraminate [inside]
  N-acetylneuraminate:proton symport, rxn45341; MetaCyc RXN-15314
10-methyl-3,6-diaminoacridinium chloride [inside] <=> 10-methyl-3,6-diaminoacridinium chloride [outside]
  acriflavine efflux, rxn45356; MetaCyc TRANS-RXN-354
alpha-Ribazole [outside] <=> alpha-Ribazole [inside]
  unnamed reaction, rxn45366; MetaCyc TRANS-RXN-343
H2O [inside] + ATP [inside] + S-(2,4-Dinitrophenyl)glutathione [inside] => ADP [inside] + Phosphate [inside] + H+ [inside] + S-(2,4-Dinitrophenyl)glutathione [outside]
  export of 2,4-dinitrophenyl-S-glutathione, rxn45389; dG'0 -6.3 +/- 0.1 kcal/mol (eQuilibrator); MetaCyc TRANS-RXN-371; Rhea 61380, 61381, 61382, 61383
H+ [inside] + alpha-D-Galactose [outside] + PTSH-PHOSPHORYLATED [inside] <=> 6-Phospho-D-galactose [inside] + Protein-Histidines [inside]
  unnamed reaction, rxn45446; MetaCyc RXN-15170
H+ [inside] + beta D-Galactose [outside] + PTSH-PHOSPHORYLATED [inside] <=> Protein-Histidines [inside] + 6-phospho-beta-D-galactose [inside]
  unnamed reaction, rxn45469; MetaCyc RXN-15171
H+ [inside] + N-Acetyl-beta-D-glucosamine [outside] + PTSH-PHOSPHORYLATED [inside] <=> Protein-Histidines [inside] + N-acetyl-beta-D-glucosamine 6-phosphate [inside]
  unnamed reaction, rxn45606; MetaCyc RXN-15185
ATP [outside] + ADP [inside] + Phosphate [inside] <=> ATP [inside] + ADP [outside] + Phosphate [outside]
  unnamed reaction, rxn45866; MetaCyc TRANS-RXN-243; also called ADP:ATP exchange
H+ [inside] + MANNOSE [outside] + PTSH-PHOSPHORYLATED [inside] <=> Protein-Histidines [inside] + Mannose-6-phosphate [inside]
  unnamed reaction, rxn45911; MetaCyc RXN-15087
Nalidixic acid [inside] <=> Nalidixic acid [outside]
  nalidixate export, rxn45921; MetaCyc TRANS-RXN-363